7-O-galloyltaxifolin
Mus musculus, Comparative Toxicogenomics Database, MeSH C579811

7-O-galloyltaxifolin results in increased phosphorylation of protein:
- Mapk1, Mapk3 (PMID 23294286)

7-O-galloyltaxifolin results in increased expression of mRNA:
- Hmox1 (PMID 23294286)

7-O-galloyltaxifolin results in increased expression of protein:
- Hmox1 (PMID 23294286)

7-O-galloyltaxifolin results in decreased expression of:
- Keap1 (PMID 23294286)

7-O-galloyltaxifolin affects the localization of protein:
- Nfe2l2 (PMID 23294286)

Effects on cell and tissue processes:
- 7-O-galloyltaxifolin results in increased reactive oxygen species biosynthetic process, in RAW 264.7 Cells (PMID 23294286)
